UACA: innate immunity interactions
Curated in InnateDB. Organism: Homo sapiens.

RNF2 (RING1B) physically associates with UACA (physical association). anti bait coimmunoprecipitation, epithelial cell, prostate gland, PMID 24457600